Metabolic engineering of Pichia pastoris for myo-inositol production by dynamic regulation of central metabolism
Metabolic engineering of Pichia pastoris for myo-inositol production by dynamic regulation of central metabolism. Qiquan Zhang, et al. Microb Cell Fact. 2022;21:112. PMC9166411, F1

Strategies for high-titer production of inositol in P. pastoris. Green arrows indicate the inositol biosynthesis pathway; orange arrows indicate glycerol catabolic pathway; genes in green indicate overexpression; genes in red indicate deletion or attenuation. G-3-P, glycerol-3-phosphate; DHAP, dihidroxyacetone-phosphate; G-6-P, glucose-6-phosphate; F-6-P, fructose-6-phosphate; F-1,6-BP, fructose-1,6-bisphosphate; I-3-P, inositol-3-phosphate; gut1, glycerol kinase; gut2, FAD-dependent glycerol-3-phosphate dehydrogenase; pgi, glucose-6-phosphate isomerase; pfk1, α-subunit of heterooctameric phosphofructokinase; pfk2, β-subunit of heterooctameric phosphofructokinase; IPS, inositol-3-phosphate synthase; IMP, inositol monophosphatase; zwf, glucose-6-phosphate dehydrogenase; PpITR1/PpITR2, inositol transporters
